CALM2 (Homo sapiens): relations recorded in Comparative Toxicogenomics Database
This database curates links between chemicals and genes. Its gene-to-gene pairs are inferred by rule, often only because both genes are linked to the same chemical, so the cited papers may not show a direct effect.

CALM2 changes the state of CASP3 [PMID 36460225].
CALM2 controls expression of BAX [PMID 36460225].
CALM2 is affected by 17beta-estradiol [PMID 11179685]; 2,3,7,8-tetrachlorodibenzodioxine [PMID 11179685]; 3,3'-diindolylmethane [PMID 11179685]; 4,4'-sulfonyldiphenol [PMID 31601247, 34186270]; Bisphenol B [PMID 34186270]; CGP 52608 [PMID 28238834]; CH-223191 [PMID 28655636]; Copper [PMID 30911355]; Delta(9)-tetrahydrocannabinol [PMID 32103029]; Glyphosate [PMID 31295307, 35897073]; Resveratrol [PMID 23557933]; Vincristine [PMID 23649840]; acrolein [PMID 32699268]; aflatoxin B1 [PMID 27153756]; aflatoxin M1 [PMID 30928695]; alpha phellandrene [PMID 25075043]; alpha-pinene [PMID 32699268]; arsenite(3-) [PMID 23974009]; benzo[a]pyrene [PMID 27901495]; bisphenol A [PMID 30903817, 34186270, 35999755]; butan-1-ol [PMID 29432896]; cannabinoid [PMID 17205118]; chelator [PMID 30911355]; chloropicrin [PMID 26352163]; cisplatin [PMID 27392435].
CALM2 is affected by cocaine [PMID 17205118]; copper(II) sulfate [PMID 19549813]; dicrotophos [PMID 28302478]; ethanol [PMID 29432896]; hydrogen peroxide [PMID 20044591]; methotrexate [PMID 21678067]; methylparaben [PMID 31745603]; okadaic acid [PMID 23561263]; ozone [PMID 32699268, 35430440]; phencyclidine [PMID 17205118]; phenobarbital [PMID 19159669]; phenytoin [PMID 14741686]; tunicamycin [PMID 22378314]; uranium atom [PMID 15672453]; valproic acid [PMID 15901671, 19101580, 29154799]; volatile organic compound [PMID 32699268].
CALM2 is in a complex with RORA.